Relations of Homo sapiens PTPN23 in Comparative Toxicogenomics Database, through Pathway Commons
This database curates links between chemicals and genes. Its gene-to-gene pairs are inferred by rule, often only because both genes are linked to the same chemical, so the cited papers may not show a direct effect.

PTPN23 has its state changed by OGA.
PTPN23 is affected by 2,2',4,4'-Tetrabromodiphenyl ether [PMID 31675489]; 2,4,6-tribromophenol [PMID 31675489]; 2,4-dibromophenyl 2,4,6-tribromophenyl ether [PMID 31675489]; 3,3',5,5'-tetrabromobisphenol A [PMID 31675489]; Bisphenol B [PMID 34186270]; atrazine [PMID 22378314]; benzo[a]pyrene [PMID 30157460]; bisphenol A [PMID 31601247, 31675489]; bisphenol F [PMID 34186270]; caffeine [PMID 35688186]; cisplatin [PMID 27594783]; cobalt dichloride [PMID 19320972]; cyclosporin A [PMID 19770486, 25562108]; decabromodiphenyl ether [PMID 31675489]; dicrotophos [PMID 28302478]; doxorubicin [PMID 29803840]; enzyme inhibitor [PMID 23301498]; fulvestrant [PMID 31601247]; ivermectin [PMID 32959892]; lead(0) [PMID 33194959]; sodium arsenite [PMID 30528433, 33939924]; sunitinib [PMID 31533062]; titanium dioxide [PMID 34973136]; valproic acid [PMID 29154799].
PTPN23 is in a complex with CAPRIN1.